Reaction: H2O + N-Acetyl-L-o-tyrosine methyl ester <-> Methanol + N-Acetyl-L-o-tyrosine (SABIO-RK)

Bacillus amyloliquefaciens: subtilisin (EC 3.4.21.62).
  H2O + N-Acetyl-L-o-tyrosine methyl ester => Methanol + N-Acetyl-L-o-tyrosine; rate law Michaelis-Menten; pH 7.8, 25 °C; kcat/Km(N-Acetyl-L-o-tyrosine methyl ester) 3000 ± 500 M^-1 s^-1, Km(N-Acetyl-L-o-tyrosine methyl ester) 0.00053 ± 9e-05 M, kcat 1.61 ± 0.07 s^-1
Bacillus licheniformis: subtilisin (EC 3.4.21.62).
  N-Acetyl-L-o-tyrosine methyl ester + H2O => N-Acetyl-L-o-tyrosine + Methanol; rate law Michaelis-Menten; pH 7.8, 25 °C; kcat/Km(N-Acetyl-L-o-tyrosine methyl ester) 1800 ± 300 M^-1 s^-1, kcat 5.3 ± 0.5 s^-1, Km(N-Acetyl-L-o-tyrosine methyl ester) 0.003 ± 0.0004 M